Reaction: NAD+ + 1-Phenyl-2-aminoethanol <-> NADH + H+ + 1-Phenyl-2-aminoethanone (SABIO-RK)

Ovis aries: L-iditol 2-dehydrogenase (EC 1.1.1.14), SORD (P07846). Source: Substrate specificity of sheep liver sorbitol dehydrogenase (PMID 9461546).
  NAD+ + 1-Phenyl-2-aminoethanol => 1-Phenyl-2-aminoethanone + NADH + H+; tissue liver